Pathway figure: Reelin signaling pathway in the adult brain, which regulates synaptic function
Paper: Reelin and Neuropsychiatric Disorders. Kazuhiro Ishii, et al. Front Cell Neurosci. 2016;10:229. PMC5067484, Figure 2

Caption: Reelin signaling pathway in the adult brain, which regulates synaptic function. Reelin binds to ApoER2 and activates SFKs, which phosphorylate a tyrosine of the NR2 subunit of the N-methyl-D-aspartate (NMDA) receptor, resulting in the potentiation of NMDA receptor-mediated Ca2+ influx. ApoER2 binds to PSD-95, a scaffolding protein in the post synapse. ApoER2 is proteolytically cleaved by γ-secretase activity, which is activated by NMDA receptor signaling. Then, the intracellular domain of ApoER2 (ApoER2-ICD) is released from the cell membrane and translocates into the nucleus and activates transcriptional factors, including MEF2 and CREB. In the presynapse, the Reelin-ApoER2-PI3K pathway promotes Ca2+ influx, which leads to the selective mobilization of VAMP7-enriched synaptic vesicles, promoting neurotransmitter release.
